Epigenetic Upregulation of lncRNAs at 13q14.3 in Leukemia Is Linked to the In Cis Downregulation of a Gene Cluster That Targets NF-kB
Epigenetic Upregulation of lncRNAs at 13q14.3 in Leukemia Is Linked to the In Cis Downregulation of a Gene Cluster That Targets NF-kB. Angela Garding, et al. PLoS Genet. 2013 Apr;9(4):e1003373. PMC3616974, F6

(A) Regions in CpG islands D and E that are DNA-methylated in non-malignant B-cells (left) become demethylated in the vast majority of CLL patients (right). This coincides with relaxed chromatin characterized by absence of macroH2A and enrichment of H3K4me2 at the promoters of the lncRNA genes DLEU1 and DLEU2/Alt1. (B) DNA-hypomethylation is correlated with transcriptional upregulation of splicing variants of the two lncRNA genes DLEU1 and DLEU2 and inversely correlated with the protein-coding genes in 13q14.3. No correlation could be found with levels of mature miR-15a and miR-16, probably because these transcripts are also deregulated by a posttranscriptional processing defect in CLL cells (Allegra, manuscript submitted). (C) Candidate genes localized in the critical region in 13q14.3 are functionally related and all modulate NF-kB signalling, albeit with different impact. Nuclear transporter KPNA3 is binding NF-kB components p65 and p50 and is therefore likely a positive regulator like e.g. RFP2. RFP2 binds to C13ORF1 and induces NF-kB activity via the canonical pathway components p50 and p65, for which its ubiquitin ligase actvity is required. The miRNA genes miR-15a and miR-16-1 were identified together with other members of this miR family to be among the strongest activators of NF-kB activity. Previously they have been shown to both modulate cell cycle regulators and inhibit NF-kB via TAB3/TAK1. DLEU7 has recently also been reported to inhibit NF-kB by binding and inactivating the TACI/BCMA receptors.

Automatic matches of the figure's words to Homo sapiens gene names (unchecked): DLEU1, KPNA3, KCNRG, DLEU7, TAB3
